Ren1 (MGI:MGI:97898)
Organism: Mus musculus
Type: Gene Ontology causal activity model

Annotated activities:
- Ren1 has endopeptidase activity; occurs in adipocyte [PMID 19293336]
- Ren1 acts causally upstream of or within hormone-mediated signaling pathway [PMID 14583438]
- Ren1 acts causally upstream of or within cell maturation (occurs in juxtaglomerular complex; results in maturation of kidney granular cell) [PMID 10617578]
- Ren1 acts causally upstream of or within regulation of blood volume by renin-angiotensin [PMID 10617578]
- Ren1 acts causally upstream of or within angiotensin maturation [PMID 10617578]
- Ren1 acts causally upstream of or within drinking behavior [PMID 10617578]
- Ren1 acts causally upstream of or within renin-angiotensin regulation of aldosterone production [PMID 19293336]
- Ren1 acts causally upstream of or within obsolete response to organic substance [PMID 19293336]
- Ren1 acts causally upstream of or within not establishment of blood-nerve barrier [PMID 10617578]
Other statements:
- PR:000050222 (located in not extracellular region) [PMID 9933256]
- Ren1 (located in extracellular region (part of adipocyte)) [PMID 19293336]
- Ren1 (located in extracellular region (part of juxtaglomerular complex; part of kidney granular cell)) [PMID 10318840]
- Ren1 (located in extracellular region (part of kidney granular cell; part of plasma)) [PMID 10318840]
- Ren1 (located in extracellular region) [PMID 9933256]
- Ren1 (located in intracellular anatomical structure (part of adipocyte)) [PMID 19293336]